Protein YibA (yibA, b3594, UniProt P0ADK6)

Organism: Escherichia coli K-12 MG1655
General function: response to antibiotic

Gene Ontology
Function: cellular response to DNA damage stimulus; response to antibiotic